MNXR180384: Phosphoglycerate kinase

Reaction: 1,3 Bisphosphoglycerate (MNXM177374) + ADP (MNXM40333) = ATP (MNXM3) + (2R)-3-phosphoglycerate (MNXM727604)
Not balanced or not checked.
Compounds:
- 1,3 Bisphosphoglycerate (MNXM177374; seedM:cpd30001)
- ADP (MNXM40333; chebi:456216), C10H12N5O10P2, charge -3, SMILES NC1=NC=NC2=C1N=CN2[C@@H]1O[C@H](COP(=O)([O-])OP(=O)([O-])[O-])[C@@H](O)[C@H]1O
- ATP (MNXM3; chebi:30616), C10H12N5O13P3, charge -4, SMILES NC1=NC=NC2=C1N=CN2[C@@H]1O[C@H](COP(=O)([O-])OP(=O)([O-])OP(=O)([O-])[O-])[C@@H](O)[C@H]1O
- (2R)-3-phosphoglycerate (MNXM727604; chebi:58272), C3H4O7P, charge -3, SMILES O=C([O-])[C@H](O)COP(=O)([O-])[O-]
EC numbers: 2.7.2.3 (phosphoglycerate kinase)

The same reaction in each source database:
- ModelSEED rxn33845 (Phosphoglycerate kinase; JM_Cre_21): ATP + 3-Phosphoglycerate = ADP + 1,3 Bisphosphoglycerate
- ModelSEED rxn33846 (Phosphoglycerate kinase; JM_Cre_23): ATP + 3-Phosphoglycerate = ADP + 1,3 Bisphosphoglycerate
